Organism: Pseudomonas aeruginosa PAO1
Location: Cytoplasmic
General function: polyamine catabolic process, nitrogen compound metabolic process, glutamine biosynthetic process
Specific function: catalytic activity, glutamate-ammonia ligase activity

## Gene Ontology
Function: catalytic activity; glutamate-ammonia ligase activity
Process: polyamine catabolic process; nitrogen compound metabolic process; glutamine biosynthetic process

Protein: Glutamylpolyamine synthetase (pauA5, PA3356)